Transport, Outer Membrane Porin in Escherichia coli 'BL21-Gold(DE3)pLysS AG' (part 1 of 2)
Subsystem of iECBD_1354, a genome-scale metabolic model of Escherichia coli 'BL21-Gold(DE3)pLysS AG'. It holds 271 reactions and 7 genes.

1. (R)-Propane-1,2-diol transport via diffusion (extracellular to periplasm)
   (R)-Propane-1,2-diol [extracellular space] <-> (R)-Propane-1,2-diol [periplasm]
   Genes: ECBD_3378 or ECBD_2666 or ECBD_2247 or ompC
   MetaNetX MNXR94683

2. (S)-Propane-1,2-diol transport via diffusion (extracellular to periplasm)
   (S)-Propane-1,2-diol [extracellular space] <-> (S)-Propane-1,2-diol [periplasm]
   Genes: ECBD_3378 or ECBD_2666 or ECBD_2247 or ompC
   MetaNetX MNXR94684

3. 23cAMP transport via diffusion (extracellular to periplasm)
   2',3'-Cyclic AMP [extracellular space] <-> 2',3'-Cyclic AMP [periplasm]
   Genes: ECBD_3378 or ECBD_2666 or ECBD_2247 or ompC
   MetaNetX MNXR94718

4. 23cCMP transport via diffusion (extracellular to periplasm)
   2',3'-Cyclic CMP [extracellular space] <-> 2',3'-Cyclic CMP [periplasm]
   Genes: ECBD_3378 or ECBD_2666 or ECBD_2247 or ompC
   MetaNetX MNXR94720

5. 23cGMP transport via diffusion (extracellular to periplasm)
   2',3'-Cyclic GMP [extracellular space] <-> 2',3'-Cyclic GMP [periplasm]
   Genes: ECBD_3378 or ECBD_2666 or ECBD_2247 or ompC
   MetaNetX MNXR94721

6. 23cUMP transport via diffusion (extracellular to periplasm)
   2',3'-Cyclic UMP [extracellular space] <-> 2',3'-Cyclic UMP [periplasm]
   Genes: ECBD_3378 or ECBD_2666 or ECBD_2247 or ompC
   MetaNetX MNXR94726

7. 2,3-diaminopropionate transport via diffusion
   2,3-diaminopropionate [extracellular space] <-> 2,3-diaminopropionate [periplasm]
   Genes: ECBD_3378 or ECBD_2666 or ECBD_2247 or ompC
   MetaNetX MNXR94728

8. Meso-2,6-Diaminoheptanedioate transport via diffusion (extracellular to periplasm)
   Meso-2,6-Diaminoheptanedioate [extracellular space] <-> Meso-2,6-Diaminoheptanedioate [periplasm]
   Genes: ECBD_3378 or ECBD_2666 or ECBD_2247 or ompC
   MetaNetX MNXR94741

9. LalaDgluMdap (tripeptide) transport via diffusion (extracellular to periplasm)
   L-alanine-D-glutamate-meso-2,6-diaminoheptanedioate [extracellular space] <-> L-alanine-D-glutamate-meso-2,6-diaminoheptanedioate [periplasm]
   Genes: ECBD_3378 or ECBD_2666 or ECBD_2247 or ompC
   MetaNetX MNXR94971

10. 3UMP transport via diffusion (extracellular to periplasm)
   3 UMP [extracellular space] <-> 3 UMP [periplasm]
   Genes: ECBD_3378 or ECBD_2666 or ECBD_2247 or ompC
   MetaNetX MNXR94983

11. 4-hydroxyphenylacetaldehyde transport via diffusion (extracellular to periplasm)
   4-Hydroxyphenylacetaldehyde [extracellular space] <-> 4-Hydroxyphenylacetaldehyde [periplasm]
   Genes: ECBD_3378 or ECBD_2666 or ECBD_2247 or ompC
   MetaNetX MNXR95017

12. LalaDgluMdapDala (pentapeptide) transport via diffusion (extracellular to periplasm)
   L-alanine-D-glutamate-meso-2,6-diaminoheptanedioate-D-alanine [extracellular space] <-> L-alanine-D-glutamate-meso-2,6-diaminoheptanedioate-D-alanine [periplasm]
   Genes: ECBD_3378 or ECBD_2666 or ECBD_2247 or ompC
   MetaNetX MNXR95051

13. Dihydroxyphenylacetaldehyde transport via diffusion (extracellular to periplasm)
   3,4-Dihydroxyphenylacetaldehyde [extracellular space] <-> 3,4-Dihydroxyphenylacetaldehyde [periplasm]
   Genes: ECBD_3378 or ECBD_2666 or ECBD_2247 or ompC
   MetaNetX MNXR94848

14. 3AMP transport via diffusion (extracellular to periplasm)
   3 AMP [extracellular space] <-> 3 AMP [periplasm]
   Genes: ECBD_3378 or ECBD_2666 or ECBD_2247 or ompC
   MetaNetX MNXR94857

15. 3CMP transport via diffusion (extracellular to periplasm)
   3 CMP [extracellular space] <-> 3 CMP [periplasm]
   Genes: ECBD_3378 or ECBD_2666 or ECBD_2247 or ompC
   MetaNetX MNXR94861

16. 3GMP transport via diffusion (extracellular to periplasm)
   Guanosine 3 phosphate [extracellular space] <-> Guanosine 3 phosphate [periplasm]
   Genes: ECBD_2666 or ECBD_2247 or ompC or ECBD_3378
   MetaNetX MNXR94868

17. 5-Dehydro-D-gluconate transport via diffusion (extracellular to periplasm)
   5-Dehydro-D-gluconate [extracellular space] <-> 5-Dehydro-D-gluconate [periplasm]
   Genes: ECBD_3378 or ECBD_2666 or ompC or ECBD_2247
   MetaNetX MNXR95067

18. 5-Methylthio-D-ribose transport via proton diffusion (extracellular to periplasm)
   5-Methylthio-D-ribose [extracellular space] <-> 5-Methylthio-D-ribose [periplasm]
   Genes: ECBD_2247 or ECBD_2666 or ompC or ECBD_3378
   Rhea 34955, 34958; MetaNetX MNXR95091

19. 3-hydroxypropionate transport via diffusion (extracellular to periplasm)
   3-Hydroxypropanoate [extracellular space] <-> 3-Hydroxypropanoate [periplasm]
   Genes: ECBD_2247 or ECBD_2666 or ompC or ECBD_3378
   Rhea 34951, 34953; MetaNetX MNXR94904

20. 4-aminobutyrate transport via diffusion (extracellular to periplasm)
   4-Aminobutanoate [extracellular space] <-> 4-Aminobutanoate [periplasm]
   Genes: ECBD_3378 or ECBD_2666 or ECBD_2247 or ompC
   Rhea 35035, 35036; MetaNetX MNXR94993

21. Acetoacetate transport via diffusion (extracellular to periplasm)
   Acetoacetate [extracellular space] <-> Acetoacetate [periplasm]
   Genes: ECBD_3378 or ECBD_2666 or ECBD_2247 or ompC
   Rhea 29753, 29752; MetaNetX MNXR95208

22. Acetaldehyde transport via diffusion (extracellular to periplasm)
   Acetaldehyde [extracellular space] <-> Acetaldehyde [periplasm]
   Genes: ECBD_3378 or ECBD_2666 or ECBD_2247 or ompC
   MetaNetX MNXR95212

23. Acetate transport via diffusion (extracellular to periplasm)
   Acetate [extracellular space] <-> Acetate [periplasm]
   Genes: ECBD_3378 or ECBD_2666 or ECBD_2247 or ompC
   Rhea 27817, 27814; MetaNetX MNXR95431

24. N-acetyl-D-galactosamine 1-phosphate transport via diffusion (extracellular to periplasm)
   N-Acetyl-D-galactosamine 1-phosphate [extracellular space] <-> N-Acetyl-D-galactosamine 1-phosphate [periplasm]
   Genes: ECBD_3378 or ECBD_2666 or ECBD_2247 or ompC
   MetaNetX MNXR95234

25. N-acetyl-D-galactosamine transport via diffusion (extracellular to periplasm)
   N-Acetyl-D-galactosamine [extracellular space] <-> N-Acetyl-D-galactosamine [periplasm]
   Genes: ECBD_3378 or ECBD_2666 or ECBD_2247 or ompC
   MetaNetX MNXR95244

26. N-acetyl-D-glucosamine 1-phosphate transport via diffusion (extracellular to periplasm)
   N-Acetyl-D-glucosamine 1-phosphate [extracellular space] <-> N-Acetyl-D-glucosamine 1-phosphate [periplasm]
   Genes: ECBD_3378 or ECBD_2666 or ECBD_2247 or ompC
   MetaNetX MNXR95246

27. Adenine transport via diffusion (extracellular to periplasm)
   Adenine [extracellular space] <-> Adenine [periplasm]
   Genes: ECBD_3378 or ECBD_2666 or ECBD_2247 or ompC
   MetaNetX MNXR95445

28. N-Acetyl-D-glucosamine transport via diffusion (extracellular to periplasm)
   N-Acetyl-D-glucosamine [extracellular space] <-> N-Acetyl-D-glucosamine [periplasm]
   Genes: ECBD_3378 or ECBD_2666 or ECBD_2247 or ompC
   MetaNetX MNXR95252

29. N-acetyl-D-mannosamine transport via diffusion (extracellular to periplasm)
   N-Acetyl-D-mannosamine [extracellular space] <-> N-Acetyl-D-mannosamine [periplasm]
   Genes: ECBD_3378 or ECBD_2666 or ECBD_2247 or ompC
   MetaNetX MNXR95277

30. N-acetylmuramate transport via diffusion (extracellular to periplasm)
   N-Acetylmuramate [extracellular space] -> N-Acetylmuramate [periplasm]
   Genes: ECBD_3378 or ECBD_2666 or ECBD_2247 or ompC
   MetaNetX MNXR95279

31. Agmatine transport via diffusion (extracellular to periplasm)
   Agmatine [extracellular space] <-> Agmatine [periplasm]
   Genes: ECBD_3378 or ECBD_2666 or ECBD_2247 or ompC
   MetaNetX MNXR95556

32. O-Acetyl-L-serine transport via diffusion (extracellular to periplasm)
   O-Acetyl-L-serine [extracellular space] <-> O-Acetyl-L-serine [periplasm]
   Genes: ECBD_2247 or ompC or ECBD_3378 or ECBD_2666
   Rhea 29659, 29660; MetaNetX MNXR95416

33. Alpha-ketoglutarate transport via diffusion (extracellular to periplasm)
   2-Oxoglutarate [extracellular space] <-> 2-Oxoglutarate [periplasm]
   Genes: ECBD_3378 or ECBD_2666 or ECBD_2247 or ompC
   MetaNetX MNXR95663

34. D-alanyl-D-alanine (DalaDala) transport via diffusion (extracellular to periplasm)
   D-Alanyl-D-alanine [extracellular space] <-> D-Alanyl-D-alanine [periplasm]
   Genes: ECBD_3378 or ECBD_2666 or ECBD_2247 or ompC
   MetaNetX MNXR95679

35. L-alanine transport via diffusion (extracellular to periplasm)
   L-Alanine [extracellular space] <-> L-Alanine [periplasm]
   Genes: ECBD_3378 or ECBD_2666 or ECBD_2247 or ompC
   MetaNetX MNXR95706

36. Allantoin transport via diffusion (extracellular to periplasm)
   Allantoin [extracellular space] <-> Allantoin [periplasm]
   Genes: ECBD_3378 or ECBD_2666 or ECBD_2247 or ompC
   MetaNetX MNXR95771

37. Allose transport via diffusion (extracellular to periplasm)
   D-Allose [extracellular space] <-> D-Allose [periplasm]
   Genes: ECBD_3378 or ECBD_2666 or ECBD_2247 or ompC
   MetaNetX MNXR95776

38. Arbutin transport via diffusion (extracellular to periplasm)
   Arbutin [extracellular space] -> Arbutin [periplasm]
   Genes: ompC or ECBD_2247 or ECBD_3378 or ECBD_2666
   Rhea 35024, 35025; MetaNetX MNXR95933

39. L-arabinose transport via diffusion (extracellular to periplasm)
   L-Arabinose [extracellular space] <-> L-Arabinose [periplasm]
   Genes: ECBD_3378 or ECBD_2666 or ECBD_2247 or ompC
   MetaNetX MNXR95913

40. L-arginine transport via diffusion (extracellular to periplasm)
   L-Arginine [extracellular space] <-> L-Arginine [periplasm]
   Genes: ECBD_3378 or ECBD_2666 or ECBD_2247 or ompC
   Rhea 32145, 32143; MetaNetX MNXR95951

41. AMP transport via diffusion (extracellular to periplasm)
   AMP [extracellular space] <-> AMP [periplasm]
   Genes: ompC or ECBD_2666 or ECBD_2247 or ECBD_3378
   MetaNetX MNXR95830

42. GlcNAc-anhMurNAc transport via diffusion (extracellular to periplasm)
   N-Acetyl-D-glucosamine(anhydrous)N-Acetylmuramic acid [extracellular space] <-> N-Acetyl-D-glucosamine(anhydrous)N-Acetylmuramic acid [periplasm]
   Genes: ECBD_3378 or ECBD_2666 or ECBD_2247 or ompC
   MetaNetX MNXR95839

43. L-ascorbate transport via diffusion (extracellular to periplasm)
   L-Ascorbate [extracellular space] <-> L-Ascorbate [periplasm]
   Genes: ECBD_3378 or ECBD_2666 or ECBD_2247 or ompC
   MetaNetX MNXR138070

44. L-asparagine transport via diffusion (extracellular to periplasm)
   L-Asparagine [extracellular space] <-> L-Asparagine [periplasm]
   Genes: ECBD_3378 or ECBD_2666 or ECBD_2247 or ompC
   MetaNetX MNXR96069

45. Arsenite transport via diffusion (extracellular to periplasm)
   Arsenite [extracellular space] <-> Arsenite [periplasm]
   Genes: ECBD_3378 or ECBD_2666 or ECBD_2247 or ompC
   MetaNetX MNXR96073

46. L-aspartate transport via diffusion (extracellular to periplasm)
   L-Aspartate [extracellular space] <-> L-Aspartate [periplasm]
   Genes: ECBD_3378 or ECBD_2666 or ECBD_2247 or ompC
   MetaNetX MNXR96107

47. Cadmium (Cd+2) transport via diffusion (extracellular to periplasm)
   Cadmium [extracellular space] <-> Cadmium [periplasm]
   Genes: ECBD_3378 or ECBD_2666 or ECBD_2247 or ompC
   Rhea 28709, 28708; MetaNetX MNXR96499

48. Beta-alanine transport via diffusion (extracellular to periplasm)
   Beta-Alanine [extracellular space] <-> Beta-Alanine [periplasm]
   Genes: ECBD_3378 or ECBD_2666 or ECBD_2247 or ompC
   MetaNetX MNXR95682

49. Biotin transport via diffusion (extracellular to periplasm)
   Biotin [extracellular space] <-> Biotin [periplasm]
   Genes: ompC or ECBD_2247 or ECBD_3378 or ECBD_2666
   Rhea 28459, 28461; MetaNetX MNXR96333

50. Butanesulfonate transport via diffusion (extracellular to periplasm)
   Butanesulfonate [extracellular space] <-> Butanesulfonate [periplasm]
   Genes: ECBD_3378 or ECBD_2666 or ECBD_2247 or ompC
   MetaNetX MNXR96351

51. Butyrate transport via diffusion (extracellular to periplasm)
   Butyrate (n-C4:0) [extracellular space] <-> Butyrate (n-C4:0) [periplasm]
   Genes: ECBD_3378 or ECBD_2666 or ECBD_2247 or ompC
   MetaNetX MNXR96352

52. L-Cysteinylglycine transport via diffusion (extracellular to periplasm)
   Cys Gly [extracellular space] <-> Cys Gly [periplasm]
   Genes: ECBD_3378 or ECBD_2666 or ECBD_2247 or ompC
   MetaNetX MNXR96658

53. Choline transport via diffusion (extracellular to periplasm)
   Choline [extracellular space] <-> Choline [periplasm]
   Genes: ECBD_3378 or ECBD_2666 or ECBD_2247 or ompC
   Rhea 32753, 32754; MetaNetX MNXR96693

54. Calcium (Ca+2) transport via diffusion (extracellular to periplasm), EC 3.6.3.8
   Calcium [extracellular space] <-> Calcium [periplasm]
   Genes: ECBD_3378 or ECBD_2666 or ECBD_2247 or ompC
   Rhea 29671, 29674; MetaNetX MNXR96436

55. Chitobiose transport via diffusion (extracellular to periplasm)
   N,N'-diacetylchitobiose [extracellular space] <-> N,N'-diacetylchitobiose [periplasm]
   Genes: ompC or ECBD_2666 or ECBD_2247 or ECBD_3378
   MetaNetX MNXR138171

56. Citrate transport via diffusion (extracellular to periplasm)
   Citrate [extracellular space] <-> Citrate [periplasm]
   Genes: ECBD_3378 or ECBD_2666 or ECBD_2247 or ompC
   Rhea 33184, 33186; MetaNetX MNXR96756

57. Chloramphenicol transport via diffusion (extracellular to periplasm)
   Chloramphenicol [extracellular space] <-> Chloramphenicol [periplasm]
   Genes: ECBD_2247 or ompC or ECBD_2666 or ECBD_3378
   Rhea 35288, 35290; MetaNetX MNXR96808

58. CO2 transport via diffusion (extracellular to periplasm)
   CO2 [extracellular space] <-> CO2 [periplasm]
   Genes: ECBD_3378 or ECBD_2666 or ECBD_2247 or ompC
   MetaNetX MNXR96810

59. Cobalt (Co+2) transport via diffusion (extracellular to periplasm)
   Co2+ [extracellular space] <-> Co2+ [periplasm]
   Genes: ECBD_3378 or ECBD_2666 or ECBD_2247 or ompC
   Rhea 28579, 28580; MetaNetX MNXR96821

60. Chloride (Cl-1) transport via diffusion (extracellular to periplasm)
   Chloride [extracellular space] <-> Chloride [periplasm]
   Genes: ECBD_3378 or ECBD_2666 or ECBD_2247 or ompC
   Rhea 29823, 29824; MetaNetX MNXR96797

61. CMP transport via diffusion (extracellular to periplasm)
   CMP [extracellular space] <-> CMP [periplasm]
   Genes: ECBD_3378 or ECBD_2666 or ECBD_2247 or ompC
   MetaNetX MNXR96806

62. Cyanide transport via diffusion (extracellular to periplasm)
   Hydrogen cyanide [extracellular space] <-> Hydrogen cyanide [periplasm]
   Genes: ECBD_3378 or ECBD_2666 or ECBD_2247 or ompC
   MetaNetX MNXR96957

63. Cyanate transport via diffusion (extracellular to periplasm)
   Cyanate [extracellular space] <-> Cyanate [periplasm]
   Genes: ECBD_3378 or ECBD_2666 or ECBD_2247 or ompC
   MetaNetX MNXR96963

64. D-cysteine transport via diffusion (extracellular to periplasm)
   D-Cysteine [extracellular space] <-> D-Cysteine [periplasm]
   Genes: ECBD_3378 or ECBD_2666 or ECBD_2247 or ompC
   MetaNetX MNXR96997

65. L-cysteine transport via diffusion (extracellular to periplasm)
   L-Cysteine [extracellular space] <-> L-Cysteine [periplasm]
   Genes: ECBD_3378 or ECBD_2666 or ECBD_2247 or ompC
   Rhea 29655, 29656; MetaNetX MNXR97029

66. D-carnitine transport via diffusion (extracellular to periplasm)
   D-Carnitine [extracellular space] <-> D-Carnitine [periplasm]
   Genes: ECBD_2247 or ompC or ECBD_2666 or ECBD_3378
   Rhea 35067, 35068; MetaNetX MNXR96904

67. Cytidine transport via diffusion (extracellular to periplasm)
   Cytidine [extracellular space] <-> Cytidine [periplasm]
   Genes: ECBD_3378 or ECBD_2666 or ECBD_2247 or ompC
   MetaNetX MNXR97043

68. L-carnitine transport via diffusion (extracellular to periplasm)
   L-Carnitine [extracellular space] <-> L-Carnitine [periplasm]
   Genes: ECBD_3378 or ECBD_2666 or ECBD_2247 or ompC
   Rhea 34962, 34960; MetaNetX MNXR96906

69. D-lactate transport via diffusion (extracellular to periplasm)
   D-Lactate [extracellular space] <-> D-Lactate [periplasm]
   Genes: ECBD_3378 or ECBD_2666 or ECBD_2247 or ompC
   MetaNetX MNXR97840

70. Cytosine transport via diffusion (extracellular to periplasm)
   Cytosine [extracellular space] <-> Cytosine [periplasm]
   Genes: ECBD_3378 or ECBD_2666 or ECBD_2247 or ompC
   MetaNetX MNXR96928

71. Copper (Cu+2) transport via diffusion (extracellular to periplasm)
   Copper [extracellular space] <-> Copper [periplasm]
   Genes: ompC or ECBD_3378 or ECBD_2666 or ECBD_2247
   Rhea 28705, 28706; MetaNetX MNXR96951

72. D-Alanine transport via diffusion (extracellular to periplasm)
   D-Alanine [extracellular space] <-> D-Alanine [periplasm]
   Genes: ECBD_3378 or ECBD_2666 or ECBD_2247 or ompC
   MetaNetX MNXR95702

73. DAMP transport via diffusion (extracellular to periplasm)
   DAMP [extracellular space] <-> DAMP [periplasm]
   Genes: ECBD_3378 or ECBD_2666 or ECBD_2247 or ompC
   MetaNetX MNXR97136

74. Copper (Cu+1) transport via diffusion (extracellular to periplasm)
   Cu+ [extracellular space] <-> Cu+ [periplasm]
   Genes: ECBD_3378 or ECBD_2666 or ECBD_2247 or ompC
   MetaNetX MNXR96954

75. Decanoate transport via diffusion (extracellular to periplasm)
   Decanoate (n-C10:0) [extracellular space] <-> Decanoate (n-C10:0) [periplasm]
   Genes: ECBD_3378 or ECBD_2666 or ECBD_2247 or ompC
   MetaNetX MNXR97181

76. DCMP transport via diffusion (extracellular to periplasm)
   DCMP [extracellular space] <-> DCMP [periplasm]
   Genes: ECBD_3378 or ECBD_2666 or ECBD_2247 or ompC
   MetaNetX MNXR97186

77. 1,5-Diaminopentane transport via diffusion (extracellular to periplasm)
   1,5-Diaminopentane [extracellular space] <-> 1,5-Diaminopentane [periplasm]
   Genes: ECBD_3378 or ECBD_2666 or ECBD_2247 or ompC
   MetaNetX MNXR97147

78. 2-dehydro-3-deoxy-D-gluconate transport via diffusion (extracellular to periplasm)
   2-Dehydro-3-deoxy-D-gluconate [extracellular space] <-> 2-Dehydro-3-deoxy-D-gluconate [periplasm]
   Genes: ECBD_2666 or ECBD_2247 or ompC or ECBD_3378
   MetaNetX MNXR138208

79. DGMP transport via diffusion (extracellular to periplasm)
   DGMP [extracellular space] <-> DGMP [periplasm]
   Genes: ECBD_3378 or ECBD_2666 or ECBD_2247 or ompC
   MetaNetX MNXR97322

80. Dimethyl sulfoxide transport via diffusion (extracellular to periplasm)
   Dimethyl sulfoxide [extracellular space] <-> Dimethyl sulfoxide [periplasm]
   Genes: ECBD_3378 or ECBD_2666 or ECBD_2247 or ompC
   Rhea 29700, 29701; MetaNetX MNXR97533

81. Deoxyguanosine transport via diffusion (extracellular to periplasm)
   Deoxyguanosine [extracellular space] <-> Deoxyguanosine [periplasm]
   Genes: ECBD_3378 or ECBD_2666 or ECBD_2247 or ompC
   MetaNetX MNXR97324

82. Dihydroxyacetone transport via diffusion (extracellular to periplasm)
   Dihydroxyacetone [extracellular space] <-> Dihydroxyacetone [periplasm]
   Genes: ECBD_3378 or ECBD_2666 or ECBD_2247 or ompC
   MetaNetX MNXR97367

83. Dimethyl sulfide transport via diffusion (extracellular to periplasm)
   Dimethyl sulfide [extracellular space] <-> Dimethyl sulfide [periplasm]
   Genes: ECBD_3378 or ECBD_2666 or ECBD_2247 or ompC
   MetaNetX MNXR97534

84. Ethanolamine transport via diffusion (extracellular)
   Ethanolamine [extracellular space] <-> Ethanolamine [periplasm]
   Genes: ECBD_3378 or ECBD_2666 or ECBD_2247 or ompC
   Rhea 32750, 32749; MetaNetX MNXR97974

85. Ethanesulfonate transport via diffusion (extracellular to periplasm)
   Ethanesulfonate [extracellular space] <-> Ethanesulfonate [periplasm]
   Genes: ECBD_3378 or ECBD_2666 or ECBD_2247 or ompC
   MetaNetX MNXR97978

86. Ethanol transport via diffusion (extracellular to periplasm)
   Ethanol [extracellular space] <-> Ethanol [periplasm]
   Genes: ECBD_3378 or ECBD_2666 or ECBD_2247 or ompC
   Rhea 35269, 35267; MetaNetX MNXR97980

87. DIMP transport via diffusion (extracellular to periplasm)
   DIMP C10H12N4O7P [extracellular space] <-> DIMP C10H12N4O7P [periplasm]
   Genes: ECBD_3378 or ECBD_2666 or ECBD_2247 or ompC
   MetaNetX MNXR97463

88. Fructose 6-phosphate transport via diffusion (extracellular to periplasm)
   D-Fructose 6-phosphate [extracellular space] <-> D-Fructose 6-phosphate [periplasm]
   Genes: ECBD_3378 or ECBD_2666 or ECBD_2247 or ompC
   MetaNetX MNXR99076

89. Deoxyinosine transport via diffusion (extracellular to periplasm)
   Deoxyinosine [extracellular space] <-> Deoxyinosine [periplasm]
   Genes: ECBD_3378 or ECBD_2666 or ECBD_2247 or ompC
   MetaNetX MNXR97466

90. Dopamine transport via diffusion (extracellular to periplasm)
   Dopamine [extracellular space] <-> Dopamine [periplasm]
   Genes: ECBD_3378 or ECBD_2666 or ECBD_2247 or ompC
   MetaNetX MNXR97758

91. Doxorubicin transport via diffusion (extracellular to periplasm)
   Doxorubicin [extracellular space] <-> Doxorubicin [periplasm]
   Genes: ECBD_2247 or ompC or ECBD_2666 or ECBD_3378
   Rhea 35079, 35081; MetaNetX MNXR97760

92. Formaldehyde transport via diffusion (extracellular to periplasm)
   Formaldehyde [extracellular space] <-> Formaldehyde [periplasm]
   Genes: ECBD_3378 or ECBD_2666 or ECBD_2247 or ompC
   MetaNetX MNXR99238

93. Iron (II) transport via diffusion (extracellular to periplasm)
   Fe2+ [extracellular space] <-> Fe2+ [periplasm]
   Genes: ECBD_3378 or ECBD_2666 or ECBD_2247 or ompC
   Rhea 28488, 28487; MetaNetX MNXR99505

94. Formate transport via diffusion (extracellular to periplasm)
   Formate [extracellular space] <-> Formate [periplasm]
   Genes: ECBD_3378 or ECBD_2666 or ECBD_2247 or ompC
   Rhea 29681, 29680; MetaNetX MNXR99620

95. Iron (III) transport via diffusion (extracellular to periplasm)
   Iron (Fe3+) [extracellular space] <-> Iron (Fe3+) [periplasm]
   Genes: ECBD_3378 or ECBD_2666 or ECBD_2247 or ompC
   Rhea 34973, 34972; MetaNetX MNXR99522

96. Fructoselysine transporter via diffusion (extracellular)
   Fructoselysine [extracellular space] <-> Fructoselysine [periplasm]
   Genes: ECBD_3378 or ECBD_2666 or ECBD_2247 or ompC
   Rhea 28457, 28455; MetaNetX MNXR99657

97. D-fructuronate transport via diffusion (extracellular)
   D-Fructuronate [extracellular space] <-> D-Fructuronate [periplasm]
   Genes: ECBD_3378 or ECBD_2666 or ECBD_2247 or ompC
   MetaNetX MNXR99659

98. D-fructose transport via diffusion (extracellular to periplasm)
   D-Fructose [extracellular space] <-> D-Fructose [periplasm]
   Genes: ECBD_3378 or ECBD_2666 or ECBD_2247 or ompC
   MetaNetX MNXR99663

99. Fusidic acid transport via diffusion (extracellular to periplasm)
   Fusidic acid [extracellular space] <-> Fusidic acid [periplasm]
   Genes: ECBD_2247 or ompC or ECBD_2666 or ECBD_3378
   Rhea 35106, 35105; MetaNetX MNXR99717

100. L-fucose transport via diffusion (extracellular to periplasm)
   L-Fucose [extracellular space] <-> L-Fucose [periplasm]
   Genes: ECBD_3378 or ECBD_2666 or ECBD_2247 or ompC
   MetaNetX MNXR99704

101. D-glucose 1-phosphate transport via diffusion
   D-Glucose 1-phosphate [extracellular space] <-> D-Glucose 1-phosphate [periplasm]
   Genes: ECBD_3378 or ECBD_2666 or ECBD_2247 or ompC
   MetaNetX MNXR99849

102. Fumarate transport via diffusion (extracellular to periplasm)
   Fumarate [extracellular space] <-> Fumarate [periplasm]
   Genes: ECBD_3378 or ECBD_2666 or ECBD_2247 or ompC
   MetaNetX MNXR99715

103. Galactitol transport via diffusion (extracellular to periplasm)
   Galactitol [extracellular space] <-> Galactitol [periplasm]
   Genes: ECBD_3378 or ECBD_2666 or ECBD_2247 or ompC
   Rhea 33146, 33144; MetaNetX MNXR100019

104. D-galacturonate transport via diffusion (extracellular to periplasm)
   D-Galacturonate [extracellular space] <-> D-Galacturonate [periplasm]
   Genes: ECBD_3378 or ECBD_2666 or ECBD_2247 or ompC
   MetaNetX MNXR100021

105. D-galactose transport via diffusion (extracellular to periplasm)
   D-Galactose [extracellular space] <-> D-Galactose [periplasm]
   Genes: ECBD_3378 or ECBD_2666 or ECBD_2247 or ompC
   Rhea 34918, 34917; MetaNetX MNXR100025

106. D-glucosamine 6-phosphate transport via diffusion (extracellular to periplasm)
   D-Glucosamine 6-phosphate [extracellular space] <-> D-Glucosamine 6-phosphate [periplasm]
   Genes: ECBD_3378 or ECBD_2666 or ECBD_2247 or ompC
   MetaNetX MNXR100031

107. D-glucosamine transport via diffusion (extracellular to periplasm)
   D-Glucosamine [extracellular space] <-> D-Glucosamine [periplasm]
   Genes: ECBD_3378 or ECBD_2666 or ECBD_2247 or ompC
   MetaNetX MNXR100035

108. Gamma-butyrobetaine transport via diffusion (extracellular to periplasm)
   Gamma-butyrobetaine [extracellular space] <-> Gamma-butyrobetaine [periplasm]
   Genes: ECBD_3378 or ECBD_2666 or ECBD_2247 or ompC
   Rhea 32838, 32837; MetaNetX MNXR100053

109. Glycero-3-phosphocholine transport via diffusion (extracellular to periplasm)
   Sn-Glycero-3-phosphocholine [extracellular space] <-> Sn-Glycero-3-phosphocholine [periplasm]
   Genes: ECBD_3378 or ECBD_2666 or ECBD_2247 or ompC
   Rhea 32912, 32911; MetaNetX MNXR99874

110. Glycero-3-phosphoethanolamine transport via diffusion (extracellular to periplasm)
   Sn-Glycero-3-phosphoethanolamine [extracellular space] <-> Sn-Glycero-3-phosphoethanolamine [periplasm]
   Genes: ECBD_2666 or ECBD_2247 or ompC or ECBD_3378
   MetaNetX MNXR99884

111. Glycerophoglycerol transport via diffusion (extracellular to periplasm)
   Glycerophosphoglycerol [extracellular space] <-> Glycerophosphoglycerol [periplasm]
   Genes: ECBD_3378 or ECBD_2666 or ECBD_2247 or ompC
   MetaNetX MNXR99886

112. D-serine transport via diffusion (extracellular to periplasm)
   D-Serine [extracellular space] <-> D-Serine [periplasm]
   Genes: ECBD_3378 or ECBD_2666 or ECBD_2247 or ompC
   Rhea 29457, 29456; MetaNetX MNXR97799

113. Glycero-3-phospho-1-inositol transport via diffusion (extracellular to periplasm)
   Sn-Glycero-3-phospho-1-inositol [extracellular space] <-> Sn-Glycero-3-phospho-1-inositol [periplasm]
   Genes: ECBD_3378 or ECBD_2666 or ECBD_2247 or ompC
   Rhea 32918, 32917; MetaNetX MNXR99888

114. GDP transport via diffusion (extracellular to periplasm)
   GDP [extracellular space] <-> GDP [periplasm]
   Genes: ECBD_2247 or ompC or ECBD_2666 or ECBD_3378
   MetaNetX MNXR100096

115. Glycerophosphserine transport via diffusion (extracellular to periplasm)
   Glycerophosphoserine [extracellular space] <-> Glycerophosphoserine [periplasm]
   Genes: ECBD_3378 or ECBD_2666 or ECBD_2247 or ompC
   MetaNetX MNXR99893

116. Glucose 6-phosphate transport via diffusion (extracellular to periplasm)
   D-Glucose 6-phosphate [extracellular space] <-> D-Glucose 6-phosphate [periplasm]
   Genes: ECBD_3378 or ECBD_2666 or ECBD_2247 or ompC
   MetaNetX MNXR99915

117. D-galactose 1-phosphate transport via diffusion (extracellular to periplasm)
   Alpha-D-Galactose 1-phosphate [extracellular space] <-> Alpha-D-Galactose 1-phosphate [periplasm]
   Genes: ECBD_3378 or ECBD_2666 or ECBD_2247 or ompC
   MetaNetX MNXR99923

118. D-gluconate transport via diffusion (extracellular to periplasm)
   D-Gluconate [extracellular space] <-> D-Gluconate [periplasm]
   Genes: ECBD_3378 or ECBD_2666 or ECBD_2247 or ompC
   MetaNetX MNXR100210

119. Beta D-galactose transport via diffusion (extracellular to periplasm)
   Beta D-Galactose [extracellular space] <-> Beta D-Galactose [periplasm]
   Genes: ECBD_3378 or ECBD_2666 or ECBD_2247 or ompC
   MetaNetX MNXR99953

120. DTMP transport via diffusion (extracellular to periplasm)
   DTMP [extracellular space] <-> DTMP [periplasm]
   Genes: ECBD_3378 or ECBD_2666 or ECBD_2247 or ompC
   MetaNetX MNXR97806

121. D-glucarate transport via diffusion (extracellular to periplasm)
   D-Glucarate [extracellular space] <-> D-Glucarate [periplasm]
   Genes: ECBD_3378 or ECBD_2666 or ECBD_2247 or ompC
   Rhea 28477, 28476; MetaNetX MNXR100222

122. L-galactonate transport via diffusion (extracellular to periplasm)
   L-Galactonate [extracellular space] <-> L-Galactonate [periplasm]
   Genes: ompC or ECBD_2247 or ECBD_2666 or ECBD_3378
   MetaNetX MNXR99959

123. D-galactonate transport via diffusion (extracellular to periplasm)
   D-Galactonate [extracellular space] <-> D-Galactonate [periplasm]
   Genes: ECBD_3378 or ECBD_2666 or ECBD_2247 or ompC
   MetaNetX MNXR99961

124. D-galactarte transport via diffusion (extracellular to periplasm)
   D-Galactarate [extracellular space] <-> D-Galactarate [periplasm]
   Genes: ECBD_3378 or ECBD_2666 or ECBD_2247 or ompC
   Rhea 28478, 28480; MetaNetX MNXR99963

125. D-glucuronate 1-phosphate transport via diffusion (extracellular to periplasm)
   D-Glucuronate 1-phosphate [extracellular space] <-> D-Glucuronate 1-phosphate [periplasm]
   Genes: ECBD_3378 or ECBD_2666 or ECBD_2247 or ompC
   MetaNetX MNXR100231

126. D-glucuronat transport via diffusion (extracellular to periplasm)
   D-Glucuronate [extracellular space] <-> D-Glucuronate [periplasm]
   Genes: ECBD_3378 or ECBD_2666 or ECBD_2247 or ompC
   MetaNetX MNXR100235

127. DUMP transport via diffusion (extracellular to periplasm)
   DUMP [extracellular space] <-> DUMP [periplasm]
   Genes: ECBD_3378 or ECBD_2666 or ECBD_2247 or ompC
   MetaNetX MNXR97813

128. Glucose transport via diffusion (extracellular to periplasm)
   D-Glucose [extracellular space] <-> D-Glucose [periplasm]
   Genes: ECBD_3378 or ECBD_2666 or ECBD_2247 or ompC
   MetaNetX MNXR100188

129. L-glutamine transport via diffusion (extracellular to periplasm)
   L-Glutamine [extracellular space] <-> L-Glutamine [periplasm]
   Genes: ECBD_3378 or ECBD_2666 or ECBD_2247 or ompC
   MetaNetX MNXR100259

130. Glycine transport via diffusion (extracellular to periplasm)
   Glycine [extracellular space] <-> Glycine [periplasm]
   Genes: ECBD_3378 or ECBD_2666 or ECBD_2247 or ompC
   MetaNetX MNXR100371

131. GMP transport via diffusion (extracellular to periplasm)
   GMP [extracellular space] <-> GMP [periplasm]
   Genes: ECBD_2247 or ompC or ECBD_3378 or ECBD_2666
   MetaNetX MNXR100386

132. L-glutamate transport via diffusion (extracellular to periplasm)
   L-Glutamate [extracellular space] <-> L-Glutamate [periplasm]
   Genes: ECBD_3378 or ECBD_2666 or ECBD_2247 or ompC
   MetaNetX MNXR100301

133. Glyceraldehyde transport via diffusion (extracellular to periplasm)
   D-Glyceraldehyde [extracellular space] <-> D-Glyceraldehyde [periplasm]
   Genes: ECBD_3378 or ECBD_2666 or ECBD_2247 or ompC
   MetaNetX MNXR100311

134. Glycine betaine transport via diffusion (extracellular to periplasm)
   Glycine betaine [extracellular space] <-> Glycine betaine [periplasm]
   Genes: ECBD_3378 or ECBD_2666 or ECBD_2247 or ompC
   Rhea 28945, 28944; MetaNetX MNXR100317

135. Glycerol-2-phosphate transport via diffusion (extracellular to periplasm)
   Glycerol 2-phosphate [extracellular space] <-> Glycerol 2-phosphate [periplasm]
   Genes: ompC or ECBD_3378 or ECBD_2666 or ECBD_2247
   MetaNetX MNXR100319